matn4 (ZFIN:ZDB-GENE-050208-64)
GO-CAM causal activity model. Organism: Danio rerio.

Annotated activities:
- matn4 has magnesium ion binding [sequence similarity: PMID 25462806]